Regulon: RutR regulon
Organism: Pseudoalteromonas atlantica T6c
Source: RegPrecise 3
Regulator type: Transcription factor
Regulation mode: repressor
Size: 16 genes in 7 operons
Method: comparative genomics reconstruction; positions are relative to the first gene's start codon
Biological process: Pyrimidine utilization
Effector: Uracil
Regulator family: TetR
Regulator locus tag: Patl_2423
Regulog: RutR - Alteromonadales

Regulated operons:
Operon udk-nupX
  Site: ACTTGACCATATGGTCCACA at -180 (score 5.3)
  udk (Patl_0533): Uridine kinase (EC 2.7.1.48)
  nupX (Patl_0532): Nucleoside permease
Operon pbuT
  Site: GCTAGACTAAATGGTCAGGT at -98 (score 5.2)
  pbuT (Patl_2421): Xanthine/uracil permease
Operon omp1
  Site: TTTTGACCAGTTAGTCAAAT at -127 (score 4.3)
  omp1 (Patl_0536): putative TonB-dependent outer membrane transporter
Operon omp2
  Site: ACCTGACCATTTGGACAAGT at -112 (score 5.7)
  omp2 (Patl_2225): putative TonB-dependent outer membrane transporter
Operon rutR-COG0726
  Site: ACCAGACCAGTTGGTCAGGT at -242 (score 5.9)
  rutR (Patl_2423): Transcriptional regulator RutR of pyrimidine catabolism, TetR family
  COG0726 (Patl_2422): putative polysaccharide deacetylase family protein
Operon xdhA-xdhB-xdhC-pucL-pucM-guaD-COG3748
  Site: ACCTGACCAACTGGTCTGGT at -91 (score 5.7)
  xdhA (Patl_2424): Xanthine dehydrogenase, iron-sulfur cluster and FAD-binding subunit A (1.17.1.4)
  xdhB (Patl_2425): Xanthine dehydrogenase, molybdenum binding subunit (EC 1.17.1.4)
  xdhC (Patl_2426): XdhC protein (assists in molybdopterin insertion into xanthine dehydrogenase)
  pucL (Patl_2427): Uricase (EC 1.7.3.3)
  pucM (Patl_2428): Hydroxyisourate hydrolase (EC 3.5.2.17)
  guaD (Patl_2429): Guanine deaminase (EC 3.5.4.3)
  COG3748 (Patl_2430): hypothetical protein, COG3748
Operon add2-pbuT2
  Site: GACTGACCATTTGGTCAAAT at -27 (score 5.5)
  add2 (Patl_2222): Adenosine deaminase (EC 3.5.4.4)
  pbuT2 (Patl_2223): Xanthine/uracil permease
